L-glutamate---[L-glutamyl-carrier protein] ligase
KEGG ortholog K25234
Symbol: ambE
EC: 6.2.1.68

Functional classification
* KEGG Orthology (KO) > Brite Hierarchies > Protein families: metabolism > Polyketide biosynthesis proteins
* Enzymes > 6. Ligases > 6.2  Forming carbon-sulfur bonds > 6.2.1  Acid-thiol ligases > 6.2.1.68  L-glutamate---[L-glutamyl-carrier protein] ligase
* Polyketide biosynthesis proteins > Nonribosomal peptide synthetase (NRPS) > Linear NRPS > L-2-amino-4-methoxy-trans-3-butenoic acid synthetase

Genes in model organisms
* Pseudomonas aeruginosa PAO1: ambE

Cross-references
* COG: COG1020 COG3208

References
* Rojas Murcia N et al. The Pseudomonas aeruginosa antimetabolite L -2-amino-4-methoxy-trans-3-butenoic acid (AMB) is made from glutamate and two alanine residues via a thiotemplate-linked tripeptide precursor. Front Microbiol 6:170 (2015) doi:10.3389/fmicb.2015.00170
